2,4,6-trichlorophenol
Oreochromis niloticus, Comparative Toxicogenomics Database, MeSH C024564

Interactions in context:
- [Hexachlorobenzene co-treated with Hexachlorocyclohexane co-treated with Polychlorinated Biphenyls co-treated with 2,4-dichlorophenol co-treated with 2,4,6-trichlorophenol] results in increased expression of CYP1A protein (PMID 16152969)
